A drug group

Class
- Metabolizing enzyme inhibitor
- DG01645  CYP2D6 inhibitor

The drug group described above: Halofantrine
KEGG drug group DG01021

Members
- D08033  Halofantrine (INN)
- D02485  Halofantrine hydrochloride (USAN)

Comment
- ATC code: P01BX01
